Organism: Pseudomonas aeruginosa PAO1
Location: Unknown
General function: proteolysis
Specific function: dipeptidase activity

## Gene Ontology
Function: dipeptidase activity
Process: proteolysis

Protein: hypothetical protein (PA4677)